# (Gal)1 (GalNAc)2 (GlcNAc)1 (Neu5Ac)2 (Ser/Thr)1
KEGG glycan G10846

[Properties]
  Mass: 1354.2 (Ser/Thr)
  Composition: (Gal)1 (GalNAc)2 (GlcNAc)1 (Neu5Ac)2 (Ser/Thr)1

[Cross-references]
  CCSD
  GlyTouCan: G17251XF
  JCGGDB: JCGG-STR024797
